MNXR122127: beta-amyrin 24-hydroxylase

Reaction: beta-amyrin (MNXM1077) + a reduced flavin (MNXM728238) + O2 (MNXM735438) = 24-hydroxy-beta-amyrin (MNXM1371720) + an oxidized flavin (MNXM729100) + H2O (WATER)
Not balanced or not checked.
Compounds:
- beta-amyrin (MNXM1077; chebi:10352), C30H50O, charge 0, SMILES CC1(C)CC[C@]2(C)CC[C@]3(C)C(=CC[C@@H]4[C@@]5(C)CC[C@H](O)C(C)(C)[C@@H]5CC[C@]43C)[C@@H]2C1
- a reduced flavin (MNXM728238; chebi:62787), C12H11N4O2*, charge 0, SMILES [*]N1C2=CC(C)=C(C)C=C2NC2=C1NC(=O)NC2=O
- O2 (MNXM735438; chebi:15379), O2, charge 0, SMILES O=O
- 24-hydroxy-beta-amyrin (MNXM1371720; metacycM:CPD-7608), C30H50O2, charge 0, SMILES CC1(C)CC[C@]2(C)CC[C@]3(C)C(=CCC4[C@@]5(C)CC[C@H](O)[C@](C)(CO)C5CC[C@]43C)C2C1
- an oxidized flavin (MNXM729100; chebi:60531), C12H8N4O2*, charge -1, SMILES [*]N1C2=CC(C)=C(C)C=C2N=C2C(=O)[N-]C(=O)N=C21
- H2O (WATER; mnx:WATER), H2O, charge 0, SMILES [H]O[H]
EC numbers: 1.14.14.134 (beta-amyrin 24-hydroxylase)

The same reaction in each source database:
- MetaCyc RXN-8082: beta-amyrin + a reduced [NADPH-hemoprotein reductase] + dioxygen => 24-hydroxy-beta-amyrin + an oxidized [NADPH-hemoprotein reductase] + H2O
